RHEA:34379: rhamnopyranosyl-N-acetylglucosaminyl-diphospho-decaprenol beta-1,4/1,5-galactofuranosyltransferase

Enzyme classification: EC 2.4.1.287, rhamnopyranosyl-N-acetylglucosaminyl-diphospho-decaprenol beta-1,4/1,5-galactofuranosyltransferase
Equation: alpha-L-rhamnosyl-(1->3)-N-acetyl-alpha-D-glucosaminyl-diphospho-trans,octa-cis-decaprenol + 2 UDP-alpha-D-galactofuranose = beta-D-galactofuranosyl-(1->5)-beta-D-galactofuranosyl-(1->4)-alpha-L-rhamnosyl-(1->3)-N-acetyl-alpha-D-glucosaminyl-diphospho-trans,octa-cis-decaprenol + 2 UDP + 2 H(+)
Left side:
- alpha-L-rhamnosyl-(1->3)-N-acetyl-alpha-D-glucosaminyl-diphospho-trans,octa-cis-decaprenol [α-L-Rhap-(1→3)-α-D-GlcpNAc-1-diphospho-trans,octacis-decaprenol(2−)]: CHEBI:67209; formula C64H105NO16P2, charge -2; SMILES CC(=O)N[C@H]1[C@@H](OP(=O)([O-])OP(=O)([O-])OC/C=C(/C)CC/C=C(/C)CC/C=C(/C)CC/C=C(/C)CC/C=C(/C)CC/C=C(/C)CC/C=C(/C)CC/C=C(/C)CC/C=C(\C)CCC=C(C)C)O[C@H](CO)[C@@H](O)[C@@H]1O[C@@H]1O[C@@H](C)[C@H](O)[C@@H](O)[C@H]1O
- 2 x UDP-alpha-D-galactofuranose [UDP-α-D-galactofuranose(2−)]: CHEBI:66915; formula C15H22N2O17P2, charge -2; SMILES O=c1ccn([C@@H]2O[C@H](COP(=O)([O-])OP(=O)([O-])O[C@H]3O[C@@H]([C@H](O)CO)[C@H](O)[C@H]3O)[C@@H](O)[C@H]2O)c(=O)[nH]1
Right side:
- beta-D-galactofuranosyl-(1->5)-beta-D-galactofuranosyl-(1->4)-alpha-L-rhamnosyl-(1->3)-N-acetyl-alpha-D-glucosaminyl-diphospho-trans,octa-cis-decaprenol [β-D-Galf-(1→5)-β-D-Galf-(1→4)-α-L-Rhap-(1→3)-α-D-GlcpNAc-1-diphospho-trans,octacis-decaprenol(2−)]: CHEBI:67210; formula C76H125NO26P2, charge -2; SMILES CC(=O)N[C@H]1[C@@H](OP(=O)([O-])OP(=O)([O-])OC/C=C(/C)CC/C=C(/C)CC/C=C(/C)CC/C=C(/C)CC/C=C(/C)CC/C=C(/C)CC/C=C(/C)CC/C=C(/C)CC/C=C(\C)CCC=C(C)C)O[C@H](CO)[C@@H](O)[C@@H]1O[C@@H]1O[C@@H](C)[C@H](O[C@@H]2O[C@@H]([C@@H](CO)O[C@@H]3O[C@@H]([C@H](O)CO)[C@H](O)[C@H]3O)[C@H](O)[C@H]2O)[C@@H](O)[C@H]1O
- 2 x UDP [UDP(3−)]: CHEBI:58223; formula C9H11N2O12P2, charge -3; SMILES O=c1ccn([C@@H]2O[C@H](COP(=O)([O-])OP(=O)([O-])[O-])[C@@H](O)[C@H]2O)c(=O)[nH]1
- 2 x H(+) [hydron]: CHEBI:15378; formula H, charge 1; SMILES [H+]
Reaction SMILES (left to right): CC(=O)N[C@H]1[C@@H](OP(=O)([O-])OP(=O)([O-])OC/C=C(/C)CC/C=C(/C)CC/C=C(/C)CC/C=C(/C)CC/C=C(/C)CC/C=C(/C)CC/C=C(/C)CC/C=C(/C)CC/C=C(\C)CCC=C(C)C)O[C@H](CO)[C@@H](O)[C@@H]1O[C@@H]1O[C@@H](C)[C@H](O)[C@@H](O)[C@H]1O.[H][C@@]1([C@H](O)CO)O[C@H](OP(=O)([O-])OP(=O)([O-])OC[C@H]2O[C@@H](N3C=CC(=O)NC3=O)[C@H](O)[C@@H]2O)[C@H](O)[C@H]1O.[H][C@@]1([C@H](O)CO)O[C@H](OP(=O)([O-])OP(=O)([O-])OC[C@H]2O[C@@H](N3C=CC(=O)NC3=O)[C@H](O)[C@@H]2O)[C@H](O)[C@H]1O>>[H][C@@]1([C@H](O)CO)O[C@@H](O[C@H](CO)[C@]2([H])O[C@@H](O[C@@H]3[C@@H](O)[C@@H](O)[C@H](O[C@H]4[C@H](O)[C@@H](CO)O[C@H](OP(=O)([O-])OP(=O)([O-])OC/C=C(/C)CC/C=C(/C)CC/C=C(/C)CC/C=C(/C)CC/C=C(/C)CC/C=C(/C)CC/C=C(/C)CC/C=C(/C)CC/C=C(\C)CCC=C(C)C)[C@@H]4NC(C)=O)O[C@H]3C)[C@H](O)[C@H]2O)[C@H](O)[C@H]1O.O=C1C=CN([C@@H]2O[C@H](COP(=O)([O-])OP(=O)([O-])[O-])[C@@H](O)[C@H]2O)C(=O)N1.O=C1C=CN([C@@H]2O[C@H](COP(=O)([O-])OP(=O)([O-])[O-])[C@@H](O)[C@H]2O)C(=O)N1.[H+].[H+]
Status: approved, chemically balanced.
Cross-references: MetaCyc RXN-13597
Comment: Multi-step reaction: RHEA:34383 and RHEA:34387.

Enzymes curated in Swiss-Prot (3 proteins, 3 organisms):
- Mycobacterium tuberculosis (strain ATCC 25618 / H37Rv): glfT1, Galactofuranosyltransferase GlfT1 (P9WMX3; experimental; PMID:16952951)
- Mycolicibacterium smegmatis (strain ATCC 700084 / mc(2)155) (Mycobacterium smegmatis): glfT1, Galactofuranosyltransferase GlfT1 (A0R5Z2; experimental; PMID:18055597)
- Mycobacterium tuberculosis (strain CDC 1551 / Oshkosh): glfT1, Galactofuranosyltransferase GlfT1 (P9WMX2; by similarity)

Literature: PMID:16952951, PMID:18055597
